Organism: Homo sapiens
Assembly: Heterotetramer

Components:
- LDHA (L-lactate dehydrogenase A chain, UniProt P00338), 2 copies
- LDHB (L-lactate dehydrogenase B chain, UniProt P07195), 2 copies

Disease: Glycogen storage disease due to lactate dehydrogenase deficiency [MONDO:0016527]: an inherited metabolic disorder characterized either by defects in glycogen synthesis or defects in the breaking down of glycogen. It results either in the creation of abnormal forms of glycogen or accumulation of glycogen in the tissues.
EC: 1.1.1.27
Rhea reactions: RHEA:23444
Reactome: R-HSA-70513
Evidence: biological system reconstruction evidence based on paralogy evidence used in manual assertion (ECO:0005546)
References: PMID 24816116, PMID 15117937, PMID 33505966, PMID 31146503

Complex: L-lactate dehydrogenase complex, A2B2 variant
Complex Portal accession: CPX-6594
Also called: LHD-A2B2 complex; LHD-M2H2 complex; LHD-3 complex

Catalyzes the NAD(H)-dependent interconversion of lactate and pyruvate. Mainly expressed in lungs.

Gene Ontology: L-lactate dehydrogenase activity (GO:0004459); lactate metabolic process (GO:0006089); oxidoreductase complex (GO:1990204)